Curated chemical-gene interactions, Comparative Toxicogenomics Database
Organism: Rattus norvegicus

Interactions in context:
- the compound inhibits the reaction [Dinoprostone results in decreased phosphorylation of PTEN protein] (PMID 18056380)

Compound: dioctanoyl-phosphatidylinositol 4,5-bisphosphate (MeSH C112943)
